Curated chemical-gene interactions, Comparative Toxicogenomics Database
Organism: Danio rerio

Interactions in context:
- [the compound co-treated with Water] results in increased expression of IL10 mRNA (PMID 26033494)
- [the compound co-treated with Water] affects the expression of TNF protein (PMID 26033494)

Effects on cell and tissue processes:
- [the compound co-treated with Water] results in increased neutrophil migration, in Torso (PMID 26033494)

Compound: Ozone (MeSH D010126)
